Adgrg1 (MGI:MGI:1340051)
GO-CAM causal activity model. Organism: Mus musculus.

Annotated activities:
- Adgrg1 acts causally upstream of or within positive regulation of neural precursor cell proliferation [mutant phenotype: PMID 24531968]
- Adgrg1 acts causally upstream of or within hematopoietic stem cell homeostasis [mutant phenotype: PMID 26880577]
- Adgrg1 acts causally upstream of or within cerebral cortex regionalization [mutant phenotype: PMID 24531968]